Vwc2 (MGI:MGI:2442987)
Organism: Mus musculus
Type: Gene Ontology causal activity model

Annotated activities:
- Vwc2 acts causally upstream of or within positive regulation of cell-substrate adhesion [direct assay: PMID 18757743]
- Vwc2 has no recorded molecular function [no data found: GO_REF:0000015]
Other statements:
- Vwc2 (located in basement membrane) [direct assay: PMID 18757743]
- Vwc2 (located in extracellular matrix) [direct assay: PMID 18757743]
- Vwc2 (located in interstitial matrix) [direct assay: PMID 18757743]
- Vwc2 (part of AMPA glutamate receptor complex) [direct assay: PMID 22632720]